CTP biosynthesis via de novo pathway in Bacillus anthracis

Class: Pyrimidine metabolism

Sub-pathway: UDP from UMP (UMPK route)
Step 1 of 1: Uridylate kinase, gene pyrH (BA_3963), UniProt Q81WL0, EC 2.7.4.22
  UMP + ATP = UDP + ADP [RHEA:24400]
  Regulation: Allosterically activated by GTP. Inhibited by UTP.
  Location: Cytoplasm
  Evidence for the pathway: by sequence model

Sub-pathway: CTP from UDP
Step 2 of 2: CTP synthase, gene pyrG (BA_5583), UniProt Q81JW1, EC 6.3.4.2
  UTP + L-glutamine + ATP + H2O = CTP + L-glutamate + ADP + phosphate + 2 H(+) [RHEA:26426]
  L-glutamine + H2O = L-glutamate + NH4(+) [RHEA:15889]
  UTP + NH4(+) + ATP = CTP + ADP + phosphate + 2 H(+) [RHEA:16597]
  Regulation: Allosterically activated by GTP, when glutamine is the substrate; GTP has no effect on the reaction when ammonia is the substrate. The allosteric effector GTP functions by stabilizing the protein conformation that binds the tetrahedral intermediate(s) formed during glutamine hydrolysis. Inhibited by the product CTP, via allosteric rather than competitive inhibition.
  Evidence for the pathway: by sequence model
